Target: RNF216
Organism: Homo sapiens
Identifier: Q9NWF9
Protein name: E3 ubiquitin-protein ligase RNF216

Regulation collected from pathway and interaction resources:
1. RIPK1 (Receptor-interacting serine/threonine-protein kinase 1) acts on RNF216 [HPRD, Lit-BM-17, PhosphoPoint; PMID 11854271, 16968706, 27995769]
2. BIRC6+RPS27A complex activates RNF216 [SIGNOR; PMID 34199813]
3. BIRC6+UBA52 complex activates RNF216 [SIGNOR; PMID 34199813]
4. BIRC6+UBB complex activates RNF216 [SIGNOR; PMID 34199813]
5. BIRC6+UBC complex activates RNF216 [SIGNOR; PMID 34199813]
6. RPS27A+UBE2A complex activates RNF216 [SIGNOR; PMID 34199813]
7. RPS27A+UBE2B complex activates RNF216 [SIGNOR; PMID 34199813]
8. RPS27A+UBE2C complex activates RNF216 [SIGNOR; PMID 34199813]
9. RPS27A+UBE2D1 complex activates RNF216 [SIGNOR; PMID 34199813]
10. RPS27A+UBE2D2 complex activates RNF216 [SIGNOR; PMID 34199813]
11. RPS27A+UBE2D3 complex activates RNF216 [SIGNOR; PMID 34199813]
12. RPS27A+UBE2D4 complex activates RNF216 [SIGNOR; PMID 34199813]
13. RPS27A+UBE2E1 complex activates RNF216 [SIGNOR; PMID 34199813]
14. RPS27A+UBE2E2 complex activates RNF216 [SIGNOR; PMID 34199813]
15. RPS27A+UBE2E3 complex activates RNF216 [SIGNOR; PMID 34199813]
16. RPS27A+UBE2G1 complex activates RNF216 [SIGNOR; PMID 34199813]
17. RPS27A+UBE2G2 complex activates RNF216 [SIGNOR; PMID 34199813]
18. RPS27A+UBE2H complex activates RNF216 [SIGNOR; PMID 34199813]
19. RPS27A+UBE2I complex activates RNF216 [SIGNOR; PMID 34199813]
20. RPS27A+UBE2J1 complex activates RNF216 [SIGNOR; PMID 34199813]
21. RPS27A+UBE2J2 complex activates RNF216 [SIGNOR; PMID 34199813]
22. RPS27A+UBE2K complex activates RNF216 [SIGNOR; PMID 34199813]
23. RPS27A+UBE2L3 complex activates RNF216 [SIGNOR; PMID 34199813]
24. RPS27A+UBE2L5 complex activates RNF216 [SIGNOR; PMID 34199813]
25. RPS27A+UBE2L6 complex activates RNF216 [SIGNOR; PMID 34199813]
26. RPS27A+UBE2M complex activates RNF216 [SIGNOR; PMID 34199813]
27. RPS27A+UBE2N complex activates RNF216 [SIGNOR; PMID 34199813]
28. RPS27A+UBE2NL complex activates RNF216 [SIGNOR; PMID 34199813]
29. RPS27A+UBE2Q1 complex activates RNF216 [SIGNOR; PMID 34199813]
30. RPS27A+UBE2Q2 complex activates RNF216 [SIGNOR; PMID 34199813]
31. RPS27A+UBE2R2 complex activates RNF216 [SIGNOR; PMID 34199813]
32. RPS27A+UBE2S complex activates RNF216 [SIGNOR; PMID 34199813]
33. RPS27A+UBE2T complex activates RNF216 [SIGNOR; PMID 34199813]
34. RPS27A+UBE2U complex activates RNF216 [SIGNOR; PMID 34199813]
35. RPS27A+UBE2V1 complex activates RNF216 [SIGNOR; PMID 34199813]
36. RPS27A+UBE2V2 complex activates RNF216 [SIGNOR; PMID 34199813]
37. RPS27A+UBE2W complex activates RNF216 [SIGNOR; PMID 34199813]
38. RPS27A+UBE2Z complex activates RNF216 [SIGNOR; PMID 34199813]
39. UBA52+UBE2A complex activates RNF216 [SIGNOR; PMID 34199813]
40. UBA52+UBE2B complex activates RNF216 [SIGNOR; PMID 34199813]
41. UBA52+UBE2C complex activates RNF216 [SIGNOR; PMID 34199813]
42. UBA52+UBE2D1 complex activates RNF216 [SIGNOR; PMID 34199813]
43. UBA52+UBE2D2 complex activates RNF216 [SIGNOR; PMID 34199813]
44. UBA52+UBE2D3 complex activates RNF216 [SIGNOR; PMID 34199813]
45. UBA52+UBE2D4 complex activates RNF216 [SIGNOR; PMID 34199813]
46. UBA52+UBE2E1 complex activates RNF216 [SIGNOR; PMID 34199813]
47. UBA52+UBE2E2 complex activates RNF216 [SIGNOR; PMID 34199813]
48. UBA52+UBE2E3 complex activates RNF216 [SIGNOR; PMID 34199813]
49. UBA52+UBE2G1 complex activates RNF216 [SIGNOR; PMID 34199813]
50. UBA52+UBE2G2 complex activates RNF216 [SIGNOR; PMID 34199813]
51. UBA52+UBE2H complex activates RNF216 [SIGNOR; PMID 34199813]
52. UBA52+UBE2I complex activates RNF216 [SIGNOR; PMID 34199813]
53. UBA52+UBE2J1 complex activates RNF216 [SIGNOR; PMID 34199813]
54. UBA52+UBE2J2 complex activates RNF216 [SIGNOR; PMID 34199813]
55. UBA52+UBE2K complex activates RNF216 [SIGNOR; PMID 34199813]
56. UBA52+UBE2L3 complex activates RNF216 [SIGNOR; PMID 34199813]
57. UBA52+UBE2L5 complex activates RNF216 [SIGNOR; PMID 34199813]
58. UBA52+UBE2L6 complex activates RNF216 [SIGNOR; PMID 34199813]
59. UBA52+UBE2M complex activates RNF216 [SIGNOR; PMID 34199813]
60. UBA52+UBE2N complex activates RNF216 [SIGNOR; PMID 34199813]
61. UBA52+UBE2NL complex activates RNF216 [SIGNOR; PMID 34199813]
62. UBA52+UBE2Q1 complex activates RNF216 [SIGNOR; PMID 34199813]
63. UBA52+UBE2Q2 complex activates RNF216 [SIGNOR; PMID 34199813]
64. UBA52+UBE2R2 complex activates RNF216 [SIGNOR; PMID 34199813]
65. UBA52+UBE2S complex activates RNF216 [SIGNOR; PMID 34199813]
66. UBA52+UBE2T complex activates RNF216 [SIGNOR; PMID 34199813]
67. UBA52+UBE2U complex activates RNF216 [SIGNOR; PMID 34199813]
68. UBA52+UBE2V1 complex activates RNF216 [SIGNOR; PMID 34199813]
69. UBA52+UBE2V2 complex activates RNF216 [SIGNOR; PMID 34199813]
70. UBA52+UBE2W complex activates RNF216 [SIGNOR; PMID 34199813]
71. UBA52+UBE2Z complex activates RNF216 [SIGNOR; PMID 34199813]
72. UBB+UBE2A complex activates RNF216 [SIGNOR; PMID 34199813]
73. UBB+UBE2B complex activates RNF216 [SIGNOR; PMID 34199813]
74. UBB+UBE2C complex activates RNF216 [SIGNOR; PMID 34199813]
75. UBB+UBE2D1 complex activates RNF216 [SIGNOR; PMID 34199813]
76. UBB+UBE2D2 complex activates RNF216 [SIGNOR; PMID 34199813]
77. UBB+UBE2D3 complex activates RNF216 [SIGNOR; PMID 34199813]
78. UBB+UBE2D4 complex activates RNF216 [SIGNOR; PMID 34199813]
79. UBB+UBE2E1 complex activates RNF216 [SIGNOR; PMID 34199813]
80. UBB+UBE2E2 complex activates RNF216 [SIGNOR; PMID 34199813]
81. UBB+UBE2E3 complex activates RNF216 [SIGNOR; PMID 34199813]
82. UBB+UBE2G1 complex activates RNF216 [SIGNOR; PMID 34199813]
83. UBB+UBE2G2 complex activates RNF216 [SIGNOR; PMID 34199813]
84. UBB+UBE2H complex activates RNF216 [SIGNOR; PMID 34199813]
85. UBB+UBE2I complex activates RNF216 [SIGNOR; PMID 34199813]
86. UBB+UBE2J1 complex activates RNF216 [SIGNOR; PMID 34199813]
87. UBB+UBE2J2 complex activates RNF216 [SIGNOR; PMID 34199813]
88. UBB+UBE2K complex activates RNF216 [SIGNOR; PMID 34199813]
89. UBB+UBE2L3 complex activates RNF216 [SIGNOR; PMID 34199813]
90. UBB+UBE2L5 complex activates RNF216 [SIGNOR; PMID 34199813]
91. UBB+UBE2L6 complex activates RNF216 [SIGNOR; PMID 34199813]
92. UBB+UBE2M complex activates RNF216 [SIGNOR; PMID 34199813]
93. UBB+UBE2N complex activates RNF216 [SIGNOR; PMID 34199813]
94. UBB+UBE2NL complex activates RNF216 [SIGNOR; PMID 34199813]
95. UBB+UBE2Q1 complex activates RNF216 [SIGNOR; PMID 34199813]
96. UBB+UBE2Q2 complex activates RNF216 [SIGNOR; PMID 34199813]
97. UBB+UBE2R2 complex activates RNF216 [SIGNOR; PMID 34199813]
98. UBB+UBE2S complex activates RNF216 [SIGNOR; PMID 34199813]
99. UBB+UBE2T complex activates RNF216 [SIGNOR; PMID 34199813]
100. UBB+UBE2U complex activates RNF216 [SIGNOR; PMID 34199813]
101. UBB+UBE2V1 complex activates RNF216 [SIGNOR; PMID 34199813]
102. UBB+UBE2V2 complex activates RNF216 [SIGNOR; PMID 34199813]
103. UBB+UBE2W complex activates RNF216 [SIGNOR; PMID 34199813]
104. UBB+UBE2Z complex activates RNF216 [SIGNOR; PMID 34199813]
105. UBC+UBE2A complex activates RNF216 [SIGNOR; PMID 34199813]
106. UBC+UBE2B complex activates RNF216 [SIGNOR; PMID 34199813]
107. UBC+UBE2C complex activates RNF216 [SIGNOR; PMID 34199813]
108. UBC+UBE2D1 complex activates RNF216 [SIGNOR; PMID 34199813]
109. UBC+UBE2D2 complex activates RNF216 [SIGNOR; PMID 34199813]
110. UBC+UBE2D3 complex activates RNF216 [SIGNOR; PMID 34199813]
111. UBC+UBE2D4 complex activates RNF216 [SIGNOR; PMID 34199813]
112. UBC+UBE2E1 complex activates RNF216 [SIGNOR; PMID 34199813]
113. UBC+UBE2E2 complex activates RNF216 [SIGNOR; PMID 34199813]
114. UBC+UBE2E3 complex activates RNF216 [SIGNOR; PMID 34199813]
115. UBC+UBE2G1 complex activates RNF216 [SIGNOR; PMID 34199813]
116. UBC+UBE2G2 complex activates RNF216 [SIGNOR; PMID 34199813]
117. UBC+UBE2H complex activates RNF216 [SIGNOR; PMID 34199813]
118. UBC+UBE2I complex activates RNF216 [SIGNOR; PMID 34199813]
119. UBC+UBE2J1 complex activates RNF216 [SIGNOR; PMID 34199813]
120. UBC+UBE2J2 complex activates RNF216 [SIGNOR; PMID 34199813]
121. UBC+UBE2K complex activates RNF216 [SIGNOR; PMID 34199813]
122. UBC+UBE2L3 complex activates RNF216 [SIGNOR; PMID 34199813]
123. UBC+UBE2L5 complex activates RNF216 [SIGNOR; PMID 34199813]
124. UBC+UBE2L6 complex activates RNF216 [SIGNOR; PMID 34199813]
125. UBC+UBE2M complex activates RNF216 [SIGNOR; PMID 34199813]
126. UBC+UBE2N complex activates RNF216 [SIGNOR; PMID 34199813]
127. UBC+UBE2NL complex activates RNF216 [SIGNOR; PMID 34199813]
128. UBC+UBE2Q1 complex activates RNF216 [SIGNOR; PMID 34199813]
129. UBC+UBE2Q2 complex activates RNF216 [SIGNOR; PMID 34199813]
130. UBC+UBE2R2 complex activates RNF216 [SIGNOR; PMID 34199813]
131. UBC+UBE2S complex activates RNF216 [SIGNOR; PMID 34199813]
132. UBC+UBE2T complex activates RNF216 [SIGNOR; PMID 34199813]
133. UBC+UBE2U complex activates RNF216 [SIGNOR; PMID 34199813]
134. UBC+UBE2V1 complex activates RNF216 [SIGNOR; PMID 34199813]
135. UBC+UBE2V2 complex activates RNF216 [SIGNOR; PMID 34199813]
136. UBC+UBE2W complex activates RNF216 [SIGNOR; PMID 34199813]
137. UBC+UBE2Z complex activates RNF216 [SIGNOR; PMID 34199813]
138. AR (Androgen receptor) regulates transcription of RNF216 [HTRIdb; PMID 20610535]
139. FOXP3 (Forkhead box protein P3) regulates transcription of RNF216 [HTRIdb; PMID 20554955]
140. Binding partners, no direction known: KIR2DL4 [BioGRID, InnateDB, Lit-BM-17; PMID 21270397]; RNF216 [HINT, HPRD; PMID 29311602, 31087003, 34998453, 16169070]; UBE2L3 [HINT, HPRD, HuRI; PMID 29311602, 29643511, 31087003, 36631489, 15107846]; UBE2L6 [HPRD, HuRI; PMID 15107846]

Intercellular roles and location: intracellular